Kinetic measurements of one enzymatic reaction
Burkholderia cepacia: ureidoglycolate lyase (EC 4.3.2.3), Bcep18194_B0137 (Q39BA7). Source: Catalysis, stereochemistry, and inhibition of ureidoglycolate lyase (PMID 14506266).
  - forward direction; rate law Michaelis-Menten; pH 7, 30 °C; Vmax 0.006167 ± 6.667e-05 mol s^-1 g^-1, Vmax/Km(3-Phenylpropionyl-alpha-hydroxyglycine) 0.00015 l g^-1 s^-1, Km(3-Phenylpropionyl-alpha-hydroxyglycine) 4e-05 ± 2e-06 M

Reaction: 3-Phenylpropionyl-alpha-hydroxyglycine <-> Glyoxylate + 3-Phenylpropanamide (SABIO-RK)